MNXR121804: RXN-5442.c

Reaction: (2R)-2-hydroxy-2-(indol-3-yl)acetate + a reduced two electron carrier = (2R)-2-hydroxy-2-(indol-3-yl)acetaldehyde + Acceptor + H2O
Not balanced or not checked.
Compounds:
- (2R)-2-hydroxy-2-(indol-3-yl)acetate (MNXM1364439; metacycM:INDOLE-3-GLYCOLATE), C10H8NO3, charge -1, SMILES O=C([O-])[C@H](O)C1=CNC2=C1C=CC=C2
- a reduced two electron carrier (MNXM36; metacycM:Donor-H2), H4*, charge 0, SMILES [H][*]([H])([H])[H]
- (2R)-2-hydroxy-2-(indol-3-yl)acetaldehyde (MNXM2936; metacycM:3-INDOLYLGLYCOLALDEHYDE), C10H9NO2, charge 0, SMILES O=C[C@H](O)C1=CNC2=C1C=CC=C2
- Acceptor (MNXM8975; keggC:C00028)
- H2O (WATER; mnx:WATER), H2O, charge 0, SMILES [H]O[H]
EC numbers: 1.2.1; 1.2.1.5 (aldehyde dehydrogenase [NAD(P)(+)])

The same reaction in each source database:
- MetaCyc RXN-5442: (2R)-2-hydroxy-2-(indol-3-yl)acetaldehyde + H2O + an oxidized electron carrier => (2R)-2-hydroxy-2-(indol-3-yl)acetate + a reduced two electron carrier + H+
- ModelSEED rxn24077 (RXN-5442.c): H2O + 3-Indoleglycolaldehyde + Acceptor = H+ + Donor-H2 + indole-3-glycolate
